HUS1 (HUS1 checkpoint homolog (S. pombe))
Signalling relations curated in SPIKE. Organism: Homo sapiens.

Member of: 911-complex (complex); Rad9-Hus1-Rad1 complex (complex)
Downstream: HUS1 activates (+) PCNA by physical interaction [Komatsu 2000, PMID 11077446]
Interacts with: HPRT1 (Y2H) [PMID 17145710, 17353931]; PCNA (IP) [PMID 16189514]; RAD17 (IP) [PMID 16189514]; RAD9A (IP) [PMID 16189514]; PSMA2 (Y2H) [PMID 17145710, 17353931]; PSD (Y2H) [PMID 17145710]; YWHAZ [PMID 15161933]; HDAC1 (IP) [PMID 16189514]; STRAP (Y2H) [PMID 17145710]; DNAJC7 (IP) [PMID 16189514]; ALDOB (Y2H) [PMID 17145710]